Air Pollutants (part 57 of 72)
Homo sapiens, Comparative Toxicogenomics Database, MeSH D000393

- [Air Pollutants results in increased abundance of Particulate Matter analog] which results in increased expression of SOCS3 mRNA (PMID 38156290)
- [Air Pollutants results in increased abundance of Particulate Matter] which results in increased expression of SOCS3 mRNA (PMID 37586242, 38156290)
- [Air Pollutants results in increased abundance of [Acrolein co-treated with methacrylaldehyde co-treated with alpha-pinene co-treated with Ozone]] which results in increased oxidation of SOCS4 mRNA (PMID 32699268)
- [Air Pollutants results in increased abundance of Particulate Matter] which results in decreased expression of SOCS5 mRNA (PMID 37586242)
- [Air Pollutants results in increased abundance of [Acrolein co-treated with methacrylaldehyde co-treated with alpha-pinene co-treated with Ozone]] which results in increased oxidation of SOCS6 mRNA (PMID 32699268)
- [Air Pollutants results in increased abundance of Particulate Matter] which results in decreased expression of SOCS6 mRNA (PMID 37586242)
- [Air Pollutants results in increased abundance of Particulate Matter] which results in increased expression of SOCS7 mRNA (PMID 38156290)
- [Air Pollutants results in increased abundance of Particulate Matter] which results in decreased expression of SOD1 mRNA (PMID 37586242)
- [Air Pollutants results in increased abundance of Particulate Matter] which results in increased expression of SOD1 mRNA (PMID 32248990)
- [Air Pollutants results in increased abundance of [Acrolein co-treated with methacrylaldehyde co-treated with alpha-pinene co-treated with Ozone]] which results in decreased expression of SOD2 mRNA (PMID 32699268)
- [Air Pollutants results in increased abundance of [Benzo(a)pyrene co-treated with ceric oxide]] which results in decreased expression of SOD2 protein (PMID 36982514)
- [Air Pollutants results in increased abundance of Nitrogen Dioxide] which affects the methylation of SOD2 promoter (PMID 31220783)
- [[Air Pollutants results in increased abundance of Nitrogen Dioxide] which affects the methylation of SOD2 promoter] which affects the methylation of SOD2 promoter (PMID 31220783)
- [Air Pollutants results in increased abundance of Particulate Matter] which results in increased expression of SOD2 mRNA (PMID 28649040)
- [Air Pollutants results in increased abundance of Particulate Matter] which results in increased methylation of SOD2 promoter (PMID 31220783)
- [[Air Pollutants results in increased abundance of Sulfur Dioxide] which affects the methylation of SOD2 promoter] which affects the methylation of SOD2 promoter (PMID 31220783)
- SOD2 gene SNP results in increased susceptibility to [Air Pollutants results in increased abundance of Particulate Matter] (PMID 30477822)
- [SOD2 gene SNP results in increased susceptibility to [Air Pollutants results in increased abundance of Particulate Matter]] which results in increased abundance of Homocysteine (PMID 30477822)
- [Air Pollutants results in increased abundance of Particulate Matter] which results in increased expression of SOD3 mRNA (PMID 37586242)
- [[Vehicle Emissions results in increased abundance of Soot] co-treated with [Air Pollutants results in increased abundance of [Sulfur Dioxide co-treated with Nitrogen Dioxide]]] results in increased expression of SOD3 mRNA (PMID 35736886)
- [Air Pollutants results in increased abundance of Particulate Matter analog] which results in decreased expression of SORBS1 mRNA (PMID 38156290)
- [Air Pollutants results in increased abundance of [Acrolein co-treated with methacrylaldehyde co-treated with alpha-pinene co-treated with Ozone]] which results in increased expression of SORBS2 mRNA (PMID 32699268)
- [Air Pollutants results in increased abundance of Particulate Matter analog] which results in decreased expression of SORBS2 mRNA (PMID 38156290)
- [Air Pollutants results in increased abundance of Particulate Matter] which results in decreased expression of SORBS2 mRNA (PMID 38156290)
- [Air Pollutants results in increased abundance of Particulate Matter analog] which results in decreased expression of SORBS3 mRNA (PMID 38156290)
- [Air Pollutants results in increased abundance of Particulate Matter] which results in decreased expression of SORBS3 mRNA (PMID 38156290)
- [Air Pollutants results in increased abundance of Particulate Matter] which results in increased expression of SORBS3 mRNA (PMID 37586242)
- [Air Pollutants results in increased abundance of Ozone] which affects the expression of SORD mRNA (PMID 35430440)
- [Air Pollutants results in increased abundance of Ozone] which affects the expression of SORL1 mRNA (PMID 35430440)
- [Air Pollutants results in increased abundance of Particulate Matter analog] which results in decreased expression of SORL1 mRNA (PMID 38156290)
- [Air Pollutants results in increased abundance of Particulate Matter] which results in decreased expression of SORL1 mRNA (PMID 38156290)
- [Air Pollutants results in increased abundance of Particulate Matter] which results in decreased expression of SORT1 mRNA (PMID 38156290)
- [Air Pollutants results in increased abundance of Particulate Matter] which results in decreased methylation of SOS1 gene (PMID 36442402)
- [Air Pollutants results in increased abundance of Particulate Matter] which results in increased expression of SOS1 mRNA (PMID 36442402)
- [Air Pollutants results in increased abundance of Particulate Matter] which results in increased expression of SOS2 mRNA (PMID 36442402)
- [Air Pollutants results in increased abundance of Particulate Matter] which results in decreased expression of SOWAHB mRNA (PMID 38200189)
- [Air Pollutants results in increased abundance of [Acrolein co-treated with methacrylaldehyde co-treated with alpha-pinene co-treated with Ozone]] which results in decreased expression of SOWAHC mRNA (PMID 32699268)
- [Air Pollutants results in increased abundance of Particulate Matter] which results in decreased expression of SOWAHC mRNA (PMID 37586242)
- [Air Pollutants results in increased abundance of Particulate Matter] which results in increased expression of SOWAHC mRNA (PMID 38156290)
- [Smoke results in increased abundance of Air Pollutants] which results in decreased expression of SOWAHC mRNA (PMID 38245732)
- [Air Pollutants results in increased abundance of Particulate Matter] which results in decreased expression of SOWAHD mRNA (PMID 38156290)
- [Air Pollutants results in increased abundance of Particulate Matter] which results in decreased expression of SOX11 mRNA (PMID 37586242)
- [Air Pollutants results in increased abundance of Particulate Matter] which results in decreased expression of SOX12 mRNA (PMID 38156290)
- [Air Pollutants results in increased abundance of Particulate Matter] which results in decreased expression of SOX15 mRNA (PMID 38200189)
- [Air Pollutants results in increased abundance of Carbon] which results in decreased expression of SOX2 mRNA (PMID 31791492)
- [Air Pollutants results in increased abundance of Particulate Matter] which results in increased expression of SOX2 mRNA (PMID 37586242)
- [Air Pollutants results in increased abundance of Particulate Matter analog] which results in decreased expression of SOX4 mRNA (PMID 38156290)
- [Air Pollutants results in increased abundance of Particulate Matter] which results in decreased expression of SOX4 mRNA (PMID 38156290)
- [Air Pollutants results in increased abundance of Particulate Matter] which results in decreased expression of SOX6 mRNA (PMID 38156290)
- [Air Pollutants results in increased abundance of Ozone] which affects the expression of SP1 mRNA (PMID 35430440)
- [Air Pollutants results in increased abundance of Particulate Matter] which results in increased expression of SP140 mRNA (PMID 37586242)
- [Air Pollutants results in increased abundance of Nitrogen Dioxide] which affects the methylation of SP9 gene (PMID 38723642)
- [Air Pollutants results in increased abundance of Particulate Matter] which affects the methylation of SP9 gene (PMID 38723642)
- [Air Pollutants results in increased abundance of Particulate Matter] which results in decreased expression of SPA17 mRNA (PMID 37586242)
- [Smoke results in increased abundance of Air Pollutants] which results in increased expression of SPA17 mRNA (PMID 38245732)
- [Air Pollutants results in increased abundance of Particulate Matter analog] which results in decreased expression of SPACA6 mRNA (PMID 38156290)
- [Air Pollutants results in increased abundance of Particulate Matter] which results in decreased expression of SPACA6 mRNA (PMID 38156290)
- [Smoke results in increased abundance of Air Pollutants] which results in increased expression of SPACA9 mRNA (PMID 38245732)
- [Air Pollutants results in increased abundance of Particulate Matter] which results in decreased expression of SPAG1 mRNA (PMID 37586242)
- [Smoke results in increased abundance of Air Pollutants] which results in increased expression of SPAG1 mRNA (PMID 38245732)
- [Smoke results in increased abundance of Air Pollutants] which results in increased expression of SPAG17 mRNA (PMID 38245732)
- [Smoke results in increased abundance of Air Pollutants] which results in decreased expression of SPAG4 mRNA (PMID 38245732)
- [Smoke results in increased abundance of Air Pollutants] which results in increased expression of SPAG5 mRNA (PMID 38245732)
- [[Coal results in increased abundance of Smoke] which results in increased abundance of Air Pollutants] which results in increased expression of SPAG6 mRNA (PMID 26468118)
- [Smoke results in increased abundance of Air Pollutants] which results in increased expression of SPAG6 mRNA (PMID 38245732)
- [Smoke results in increased abundance of Air Pollutants] which results in increased expression of SPAG8 mRNA (PMID 38245732)
- [Air Pollutants results in increased abundance of [Acrolein co-treated with methacrylaldehyde co-treated with alpha-pinene co-treated with Ozone]] which results in increased oxidation of SPAG9 mRNA (PMID 32699268)
- [Air Pollutants results in increased abundance of Ozone] which affects the expression of SPAG9 mRNA (PMID 35430440)
- [Air Pollutants results in increased abundance of Particulate Matter analog] which results in decreased expression of SPARC mRNA (PMID 38156290)
- [Air Pollutants results in increased abundance of Particulate Matter] which results in decreased expression of SPARC mRNA (PMID 37586242, 38156290, 38200189)
- [Air Pollutants results in increased abundance of Particulate Matter] which results in decreased expression of SPART mRNA (PMID 37586242)
- [Air Pollutants results in increased abundance of Particulate Matter] which results in decreased expression of SPAST mRNA (PMID 37586242)
- [Air Pollutants results in increased abundance of Particulate Matter analog] which results in decreased expression of SPATA13 mRNA (PMID 38156290)
- [Air Pollutants results in increased abundance of Particulate Matter] which results in decreased expression of SPATA13 mRNA (PMID 38156290)
- [Smoke results in increased abundance of Air Pollutants] which results in increased expression of SPATA17 mRNA (PMID 38245732)
- [Air Pollutants results in increased abundance of Particulate Matter] which results in increased expression of SPATA18 mRNA (PMID 38156290)
- [Smoke results in increased abundance of Air Pollutants] which results in increased expression of SPATA18 mRNA (PMID 38245732)
- [Air Pollutants results in increased abundance of [Acrolein co-treated with methacrylaldehyde co-treated with alpha-pinene co-treated with Ozone]] which results in increased oxidation of SPATA20 mRNA (PMID 32699268)
- [Air Pollutants results in increased abundance of Particulate Matter] which results in increased expression of SPATA25 mRNA (PMID 37586242)
- [Air Pollutants results in increased abundance of Ozone] which affects the expression of SPATA2L mRNA (PMID 35430440)
- [Air Pollutants results in increased abundance of Particulate Matter] which results in decreased expression of SPATA31C2 mRNA (PMID 38200189)
- [Smoke results in increased abundance of Air Pollutants] which results in increased expression of SPATA33 mRNA (PMID 38245732)
- [Smoke results in increased abundance of Air Pollutants] which results in increased expression of SPATA4 mRNA (PMID 38245732)
- [Air Pollutants results in increased abundance of Ozone] which affects the expression of SPATA5L1 mRNA (PMID 35430440)
- [Smoke results in increased abundance of Air Pollutants] which results in increased expression of SPATA6 mRNA (PMID 38245732)
- [Air Pollutants results in increased abundance of Particulate Matter] which results in decreased expression of SPATA7 mRNA (PMID 37586242)
- [Smoke results in increased abundance of Air Pollutants] which results in increased expression of SPATS1 mRNA (PMID 38245732)
- [[Coal results in increased abundance of Smoke] which results in increased abundance of Air Pollutants] which results in decreased expression of SPATS2L mRNA (PMID 26468118)
- [Air Pollutants results in increased abundance of Particulate Matter] which results in decreased expression of SPC24 mRNA (PMID 38156290)
- [Air Pollutants results in increased abundance of Particulate Matter] which results in decreased expression of SPC25 mRNA (PMID 37586242)
- [Air Pollutants results in increased abundance of Particulate Matter] which results in decreased expression of SPCS1 mRNA (PMID 37586242)
- [Air Pollutants results in increased abundance of Particulate Matter] which results in decreased expression of SPCS2 mRNA (PMID 37586242)
- [Smoke results in increased abundance of Air Pollutants] which results in increased expression of SPDEF mRNA (PMID 38245732)
- [Air Pollutants results in increased abundance of Particulate Matter] which results in decreased expression of SPDL1 mRNA (PMID 37586242)
- [[Coal results in increased abundance of Smoke] which results in increased abundance of Air Pollutants] which results in decreased expression of SPDL1 mRNA (PMID 26468118)
- [Air Pollutants results in increased abundance of [Acrolein co-treated with methacrylaldehyde co-treated with alpha-pinene co-treated with Ozone]] which results in increased expression of SPDYE2 mRNA (PMID 32699268)
- [Air Pollutants results in increased abundance of Particulate Matter] which results in increased expression of SPEF1 mRNA (PMID 37586242)
- [Smoke results in increased abundance of Air Pollutants] which results in increased expression of SPEF1 mRNA (PMID 38245732)
- [Smoke results in increased abundance of Air Pollutants] which results in increased expression of SPEF2 mRNA (PMID 38245732)
- [Air Pollutants results in increased abundance of [Acrolein co-treated with methacrylaldehyde co-treated with alpha-pinene co-treated with Ozone]] which results in decreased expression of SPG11 mRNA (PMID 32699268)
- [Air Pollutants results in increased abundance of Ozone] which affects the expression of SPG21 mRNA (PMID 35430440)
- [Air Pollutants results in increased abundance of [Acrolein co-treated with methacrylaldehyde co-treated with alpha-pinene co-treated with Ozone]] which affects the expression of and affects the oxidation of SPG7 mRNA (PMID 32699268)
- [Air Pollutants results in increased abundance of Particulate Matter] which results in decreased expression of SPHK1 mRNA (PMID 37586242)
- [Air Pollutants results in increased abundance of Particulate Matter] which results in increased expression of SPHK1 mRNA (PMID 38156290)
- [Air Pollutants results in increased abundance of Ozone] which affects the expression of SPI1 mRNA (PMID 35430440)
- [Air Pollutants results in increased abundance of Particulate Matter] which results in increased expression of SPI1 mRNA (PMID 37586242)
- [Air Pollutants results in increased abundance of [Acrolein co-treated with methacrylaldehyde co-treated with alpha-pinene co-treated with Ozone]] which results in increased oxidation of SPIDR mRNA (PMID 32699268)
- [Air Pollutants results in increased abundance of [Acrolein co-treated with methacrylaldehyde co-treated with alpha-pinene co-treated with Ozone]] which results in increased oxidation of SPIN1 mRNA (PMID 32699268)
- [Air Pollutants results in increased abundance of Particulate Matter] which results in decreased expression of SPIN4 mRNA (PMID 37586242)
- [Air Pollutants results in increased abundance of Particulate Matter] which results in decreased expression of SPINK5 mRNA (PMID 38156290)
- [Air Pollutants results in increased abundance of Particulate Matter] which results in increased expression of SPIRE1 mRNA (PMID 38156290)
- [Air Pollutants results in increased abundance of Particulate Matter analog] which results in increased expression of SPMIP4 mRNA (PMID 38156290)
- [Air Pollutants results in increased abundance of Particulate Matter] which results in increased expression of SPMIP4 mRNA (PMID 38156290)
- [Smoke results in increased abundance of Air Pollutants] which results in increased expression of SPMIP6 mRNA (PMID 38245732)
- [Air Pollutants results in increased abundance of Particulate Matter analog] which results in decreased expression of SPMIP8 mRNA (PMID 38156290)
- [Air Pollutants results in increased abundance of Particulate Matter] which results in decreased expression of SPMIP8 mRNA (PMID 38156290)
- [Air Pollutants results in increased abundance of Particulate Matter] which results in increased expression of SPN mRNA (PMID 37586242)
- [Air Pollutants results in increased abundance of Particulate Matter] which results in decreased expression of SPOCK1 mRNA (PMID 37586242)
- [Smoke results in increased abundance of Air Pollutants] which results in decreased expression of SPOCK1 mRNA (PMID 38245732)
- [Air Pollutants results in increased abundance of Particulate Matter] which results in increased expression of SPOCK2 mRNA (PMID 37586242)
- [Smoke results in increased abundance of Air Pollutants] which results in decreased expression of SPOCK3 mRNA (PMID 38245732)
- [Smoke results in increased abundance of Air Pollutants] which results in increased expression of SPON2 mRNA (PMID 38245732)
- [Air Pollutants results in increased abundance of [Acrolein co-treated with methacrylaldehyde co-treated with alpha-pinene co-treated with Ozone]] which results in increased oxidation of SPOP mRNA (PMID 32699268)
- [Air Pollutants results in increased abundance of Particulate Matter] which results in decreased expression of SPOPL mRNA (PMID 37586242)
- [Air Pollutants results in increased abundance of Ozone] which results in increased expression of SPP1 mRNA (PMID 26035830)
- [Air Pollutants results in increased abundance of Particulate Matter] which results in increased expression of and results in increased secretion of SPP1 protein (PMID 30682754)
- [Air Pollutants results in increased abundance of Particulate Matter] which results in decreased expression of SPPL2A mRNA (PMID 37586242)
- [Air Pollutants results in increased abundance of Particulate Matter analog] which results in increased expression of SPRED1 mRNA (PMID 38156290)
- [Air Pollutants results in increased abundance of Particulate Matter] which results in decreased expression of SPRED1 mRNA (PMID 37586242)
- [Air Pollutants results in increased abundance of Particulate Matter] which results in increased expression of SPRED1 mRNA (PMID 38156290)
- [Air Pollutants results in increased abundance of Particulate Matter analog] which results in increased expression of SPRED2 mRNA (PMID 38156290)
- [Air Pollutants results in increased abundance of Particulate Matter] which results in increased expression of SPRED2 mRNA (PMID 38156290)
- [Air Pollutants results in increased abundance of Particulate Matter analog] which results in increased expression of SPRED3 mRNA (PMID 38156290)
- [Air Pollutants results in increased abundance of Particulate Matter] which results in increased expression of SPRED3 mRNA (PMID 38156290)
- [Air Pollutants results in increased abundance of Particulate Matter] which results in increased expression of SPRR1A mRNA (PMID 37586242)
- [Air Pollutants results in increased abundance of Particulate Matter] which results in decreased expression of SPRR1B mRNA (PMID 38156290)
- [Air Pollutants results in increased abundance of Particulate Matter] which results in decreased expression of SPRTN mRNA (PMID 37586242)
- [Air Pollutants results in increased abundance of Particulate Matter analog] which results in decreased expression of SPRY1 mRNA (PMID 38156290)
- [Air Pollutants results in increased abundance of Particulate Matter analog] which results in decreased expression of SPRY2 mRNA (PMID 38156290)
- [Air Pollutants results in increased abundance of Particulate Matter] which results in decreased expression of SPRY2 mRNA (PMID 37586242, 38156290)
- [Air Pollutants results in increased abundance of [Acrolein co-treated with methacrylaldehyde co-treated with alpha-pinene co-treated with Ozone]] which results in decreased expression of SPRY4 mRNA (PMID 32699268)
- [Air Pollutants results in increased abundance of Particulate Matter analog] which results in increased expression of SPRY4 mRNA (PMID 38156290)
- [Air Pollutants results in increased abundance of Particulate Matter] which results in increased expression of SPRY4 mRNA (PMID 38156290)
- [Air Pollutants results in increased abundance of Particulate Matter] which results in increased expression of SPRY4-AS1 mRNA (PMID 38156290)
- [Air Pollutants results in increased abundance of [Acrolein co-treated with methacrylaldehyde co-treated with alpha-pinene co-treated with Ozone]] which results in increased oxidation of SPRYD3 mRNA (PMID 32699268)
- [Air Pollutants results in increased abundance of Ozone] which affects the expression of SPRYD4 mRNA (PMID 35430440)
- [Air Pollutants results in increased abundance of [Acrolein co-treated with methacrylaldehyde co-treated with alpha-pinene co-treated with Ozone]] which results in increased oxidation of SPSB3 mRNA (PMID 32699268)
- [[Vehicle Emissions results in increased abundance of Air Pollutants] which results in increased abundance of Nitrogen Dioxide] which affects the methylation of SPSB4 gene (PMID 38573328)
- [Air Pollutants results in increased abundance of [Acrolein co-treated with methacrylaldehyde co-treated with alpha-pinene co-treated with Ozone]] which results in increased oxidation of SPTAN1 mRNA (PMID 32699268)
- [Air Pollutants results in increased abundance of [Acrolein co-treated with methacrylaldehyde co-treated with alpha-pinene co-treated with Ozone]] which results in decreased expression of SPTBN1 mRNA (PMID 32699268)
- [Air Pollutants results in increased abundance of Ozone] which affects the expression of SPTLC1 mRNA (PMID 35430440)
- [Air Pollutants results in increased abundance of Particulate Matter] which results in decreased expression of SPTLC1 mRNA (PMID 37586242)
- [Air Pollutants results in increased abundance of Ozone] which affects the expression of SPTLC2 mRNA (PMID 35430440)
- [Air Pollutants results in increased abundance of Particulate Matter analog] which results in decreased expression of SPTLC3 mRNA (PMID 38156290)
- [Air Pollutants results in increased abundance of Particulate Matter] which results in decreased expression of SPTLC3 mRNA (PMID 38156290)
- [Air Pollutants results in increased abundance of Particulate Matter] which results in decreased expression of SPTSSA mRNA (PMID 37586242)
- [Smoke results in increased abundance of Air Pollutants] which results in decreased expression of SPTSSA mRNA (PMID 38245732)
- [[Coal results in increased abundance of Smoke] which results in increased abundance of Air Pollutants] which results in decreased expression of SPTSSB mRNA (PMID 26468118)
- [Smoke results in increased abundance of Air Pollutants] which results in increased expression of SPTSSB mRNA (PMID 38245732)
- [Air Pollutants results in increased abundance of Particulate Matter] which results in decreased expression of SPTY2D1 mRNA (PMID 37586242)
- [Air Pollutants results in increased abundance of [Acrolein co-treated with methacrylaldehyde co-treated with alpha-pinene co-treated with Ozone]] which results in increased expression of SPX mRNA (PMID 32699268)
- [Air Pollutants results in increased abundance of Ozone] which affects the expression of SQLE mRNA (PMID 35430440)
- [Smoke results in increased abundance of Air Pollutants] which results in increased expression of SQLE mRNA (PMID 38245732)
- [Air Pollutants results in increased abundance of [Acrolein co-treated with methacrylaldehyde co-treated with alpha-pinene co-treated with Ozone]] which results in increased expression of SQSTM1 mRNA (PMID 32699268)
- [Air Pollutants results in increased abundance of Particulate Matter analog] which results in increased expression of SQSTM1 mRNA (PMID 38156290)
- [Air Pollutants results in increased abundance of Particulate Matter] which results in increased expression of SQSTM1 mRNA (PMID 38156290)
- [Air Pollutants results in increased abundance of [Acrolein co-treated with methacrylaldehyde co-treated with alpha-pinene co-treated with Ozone]] which results in increased oxidation of SRA1 mRNA (PMID 32699268)
- [Air Pollutants results in increased abundance of Particulate Matter] which results in decreased expression of SRBD1 mRNA (PMID 37586242)
- [Air Pollutants results in increased abundance of [Acrolein co-treated with methacrylaldehyde co-treated with alpha-pinene co-treated with Ozone]] which results in increased oxidation of SRC mRNA (PMID 32699268)
- [Air Pollutants results in increased abundance of Particulate Matter] which results in increased expression of SRC mRNA (PMID 37586242)
- [Air Pollutants results in increased abundance of [Acrolein co-treated with methacrylaldehyde co-treated with alpha-pinene co-treated with Ozone]] which results in decreased expression of SRCAP mRNA (PMID 32699268)
- [Air Pollutants results in increased abundance of Ozone] which affects the expression of SRCAP mRNA (PMID 35430440)
- [Air Pollutants results in increased abundance of Particulate Matter] which results in decreased expression of SRD5A1 mRNA (PMID 37586242)
- [Air Pollutants results in increased abundance of [Acrolein co-treated with methacrylaldehyde co-treated with alpha-pinene co-treated with Ozone]] which results in increased expression of SREBF1 mRNA (PMID 32699268)
- [Air Pollutants results in increased abundance of Ozone] which affects the expression of SREBF1 mRNA (PMID 35430440)
- [Air Pollutants results in increased abundance of [Acrolein co-treated with methacrylaldehyde co-treated with alpha-pinene co-treated with Ozone]] which results in increased expression of SREBF2 mRNA (PMID 32699268)
- [Air Pollutants results in increased abundance of [Acrolein co-treated with methacrylaldehyde co-treated with alpha-pinene co-treated with Ozone]] which results in decreased expression of and results in increased oxidation of SREK1 mRNA (PMID 32699268)
- [Air Pollutants results in increased abundance of Particulate Matter] which results in decreased expression of SREK1IP1 mRNA (PMID 37586242)
- [Air Pollutants results in increased abundance of Ozone] which affects the expression of SRF mRNA (PMID 35430440)
- [Air Pollutants results in increased abundance of Particulate Matter] which results in decreased expression of SRFBP1 mRNA (PMID 37586242)
- [Air Pollutants results in increased abundance of [Acrolein co-treated with methacrylaldehyde co-treated with alpha-pinene co-treated with Ozone]] which results in decreased expression of SRGAP2 mRNA (PMID 32699268)
- [Smoke results in increased abundance of Air Pollutants] which results in decreased expression of SRGAP2B mRNA (PMID 38245732)
- [Air Pollutants results in increased abundance of [Acrolein co-treated with methacrylaldehyde co-treated with alpha-pinene co-treated with Ozone]] which results in decreased expression of SRGAP2C mRNA (PMID 32699268)
- [Air Pollutants results in increased abundance of Particulate Matter analog] which results in decreased expression of SRGAP3 mRNA (PMID 38156290)
- [Air Pollutants results in increased abundance of Particulate Matter] which results in decreased expression of SRGAP3 mRNA (PMID 38156290)
- [Smoke results in increased abundance of Air Pollutants] which results in decreased expression of SRGAP3 mRNA (PMID 38245732)
- [Smoke results in increased abundance of Air Pollutants] which results in increased expression of SRGAP3-AS2 mRNA (PMID 38245732)
- [Air Pollutants results in increased abundance of Ozone] which affects the expression of SRGN mRNA (PMID 35430440)
- [Air Pollutants results in increased abundance of Particulate Matter] which results in decreased expression of SRGN mRNA (PMID 38200189)
- [Smoke results in increased abundance of Air Pollutants] which results in decreased expression of SRGN mRNA (PMID 38245732)
- [Air Pollutants results in increased abundance of Particulate Matter] which results in decreased expression of SRI mRNA (PMID 37586242)
- [Air Pollutants results in increased abundance of Particulate Matter] which results in increased expression of SRM mRNA (PMID 38156290)
- [Air Pollutants results in increased abundance of Ozone] which affects the expression of SRP14 mRNA (PMID 35430440)
- [Air Pollutants results in increased abundance of Particulate Matter] which results in increased expression of SRP14-DT mRNA (PMID 38156290)
- [Air Pollutants results in increased abundance of Ozone] which affects the expression of SRP19 mRNA (PMID 35430440)
- [Air Pollutants results in increased abundance of Ozone] which affects the expression of SRP54 mRNA (PMID 35430440)
- [Air Pollutants results in increased abundance of Particulate Matter] which results in increased expression of SRP54 mRNA (PMID 34015297)
- [Air Pollutants results in increased abundance of Ozone] which affects the expression of SRP68 mRNA (PMID 35430440)
- [Air Pollutants results in increased abundance of Particulate Matter] which results in decreased expression of SRP68 mRNA (PMID 37586242)
